Text mining of the figure suggests these Homo sapiens genes: DROSHA, DGCR8, RAN

Caption: Canonical miRNA biogenesis pathway and mechanism of action of miRNAs
Paper: microRNAs: New-Age Panacea in Cancer Therapeutics. Neelanjana Sarkar, et al. Indian J Surg Oncol. 2021 Apr;12(Suppl 1):52-56. PMC8119568, F1
Pathway figure: microRNAs: New-Age Panacea in Cancer Therapeutics
